Automatic matches of the figure's words to Homo sapiens gene names (unchecked): IGFBP3, PTEN, MST1, GADD45A, EIF4E

Caption: Acceleration of osteoblast differentiation through the p53–Akt–FoxO pathway. p53 induces the expression of Igfbp3 and Pten. Igfbp3 inhibits IGF/insulin binding to the receptor, and Pten dephosphorylates PIP3 to PIP2. PIP3 recruits Akt to the cell membrane and Akt is activated by PDK1 and mTORC2. The decrease in PIP3 inactivates Akt. Akt regulates metabolism, cell growth, cell survival, cell proliferation, and cell differentiation through GSK3, mTORC1, and FoxOs. Akt phosphorylates FoxOs to inactivate them. FoxOs are involved in cell cycle arrest, apoptosis, DNA repair, anti-oxidative stress, and osteoblast differentiation.
Paper: Cell Death in Chondrocytes, Osteoblasts, and Osteocytes. Toshihisa Komori. Int J Mol Sci. 2016 Dec;17(12):2045. PMC5187845, Figure 2
Pathway figure: Acceleration of osteoblast differentiation through the p53–Akt–FoxO pathway
